Automatic matches of the figure's words to Homo sapiens gene names (unchecked): TYK2, JAK1, STAT2, IRF9

Caption: Hepatitis D virus suppression of type I interferon (IFN) response (green arrows indicate the related signaling pathways and T-arrows in red indicate blocking the targets). HDV impairs the IFN-α-stimulated JAK-STAT signaling pathway by inhibiting tyrosine phosphorylation of STAT1, STAT2, and receptor associated kinase Tyk2.
Paper: Host Innate Immunity Against Hepatitis Viruses and Viral Immune Evasion. Chonghui Xu, et al. Front Microbiol. 2021;12:740464. PMC8598044, F4
Pathway figure: Host Innate Immunity Against Hepatitis Viruses and Viral Immune Evasion
